# CATSPER4+CATSPERB
Organism: Homo sapiens

Ligands in cell-cell communication lists:
1. Progesterone (made or released through HSD3B1): listed by CellChatDB v2, CellPhoneDB v5; Progesterone signalling; non-protein signaling; Signaling by Progesterone; ligand-receptor
2. HSD3B1 (3 beta-hydroxysteroid dehydrogenase/Delta 5-->4-isomerase type 1): listed by OmniPath ligrecextra